# NKX2-5 (NK2 homeobox 5)

Organism: Homo sapiens
Source: CollecTRI2
Regulator class: DNA-binding transcription factor
Content: signed links from curated resources and from text mining of abstracts (ExTRI2); counts in brackets are statements of an increase or a decrease

Activated targets (72):
- ABCB1 (ATP binding cassette subfamily B member 1): ExTRI2; PMID 30940996
- ACE (angiotensin I converting enzyme): ExTRI2; PMID 32843085
- ACTC1 (actin alpha cardiac muscle 1): ExTRI2, GOA (3 up, 0 down); PMID 8900537, 28302382, 9612365, 18624775
- ADORA1 (adenosine A1 receptor): ExTRI2, GEREDB, NTNU Curated (4 up, 0 down); PMID 10318839
- AGTR1 (angiotensin II receptor type 1): ExTRI2; PMID 32843085
- ANKRD1 (ankyrin repeat domain 1): SIGNOR (2 up, 0 down); PMID 9043061
- ANKRD2 (ankyrin repeat domain 2): ExTRI2; PMID 25677450, 22016770
- ATF1 (activating transcription factor 1): ExTRI2; PMID 14633985
- BCL2 (BCL2 apoptosis regulator): ExTRI2; PMID 23311140
- CCBE1 (collagen and calcium binding EGF domains 1): ExTRI2; PMID 30281646
- CCDC117 (coiled-coil domain containing 117): ExTRI2; PMID 30742009, 20549724
- CCND2 (cyclin D2): ExTRI2; PMID 7628699
- CDKN1A (cyclin dependent kinase inhibitor 1A): ExTRI2 (5 up, 1 down); PMID 33869046, 21779394, 18444963, 25677450
- CYBB (cytochrome b-245 beta chain): ExTRI2; PMID 29142252
- DES (desmin): ExTRI2; PMID 26898431
- DHX8 (DEAH-box helicase 8): ExTRI2; PMID 12754203, 15972800
- DIO2 (iodothyronine deiodinase 2): ExTRI2, GEREDB (4 up, 0 down); PMID 12775767, 21450989
- DUOX1 (dual oxidase 1): ExTRI2; PMID 29716526
- DUOX2 (dual oxidase 2): ExTRI2; PMID 25960956
- ECE1 (endothelin converting enzyme 1): ExTRI2; PMID 12824294
- FGF16 (fibroblast growth factor 16): ExTRI2 (3 up, 0 down); PMID 27929351
- GATA4 (GATA binding protein 4): ExTRI2, TRRUST, SIGNOR, GEREDB, DoRothEA_A (11 up, 0 down); PMID 19479054, 15653675, 16137232, 25145359, 26898431, 37762684, 19246878, 28624390
- GATA6 (GATA binding protein 6): ExTRI2 (3 up, 0 down); PMID 10625555, 37914087
- GDF1 (growth differentiation factor 1): ExTRI2 (2 up, 0 down); PMID 31171573
- GIP (gastric inhibitory polypeptide): ExTRI2; PMID 7209183
- GJA1 (gap junction protein alpha 1): ExTRI2 (4 up, 3 down); PMID 12676539, 28624390, 14644504, 25881702, 27154817, 15850572
- GJA5 (gap junction protein alpha 5): ExTRI2, GOA (9 up, 0 down); PMID 15649947, 15537493, 11572777, 31798700, 17823370, 28302382, 24771692, 15158141 and 1 more
- HOPX (HOP homeobox): ExTRI2, GOA (2 up, 1 down); PMID 12297045, 16939210, 15790958, 17417779, 12297046, 16510470, 15972800
- ID2 (inhibitor of DNA binding 2): ExTRI2, GEREDB (4 up, 0 down); PMID 17559079, 32780729, 17604724
- IRX4 (iroquois homeobox 4): ExTRI2; PMID 10625552, 11784028
- KCNE1 (potassium voltage-gated channel subfamily E regulatory subunit 1): GOA
- KDR (kinase insert domain receptor): ExTRI2; PMID 19564151
- LRRC10 (leucine rich repeat containing 10): ExTRI2 (2 up, 0 down); PMID 23751912
- LYL1 (LYL1 basic helix-loop-helix family member): TRRUST, SIGNOR (2 up, 0 down); PMID 19608273
- MDM2 (MDM2 proto-oncogene): ExTRI2; PMID 25677450
- MEF2C (myocyte enhancer factor 2C): ExTRI2, TRRUST, SIGNOR (6 up, 2 down); PMID 21261500, 18079734, 15363409, 12408979, 26418945, 32003456
- MNDA (myeloid cell nuclear differentiation antigen): ExTRI2 (5 up, 0 down); PMID 16556595, 16556596
- MOV10L1 (Mov10 like RNA helicase 1): ExTRI2, NTNU Curated (4 up, 0 down); PMID 12754203, 15972800
- MYH6 (myosin heavy chain 6): ExTRI2 (2 up, 0 down); PMID 19246878, 23144723
- MYL11 (myosin light chain 11): ExTRI2; PMID 8674419
- MYL2 (myosin light chain 2): ExTRI2, SIGNOR (6 up, 0 down); PMID 9043061, 12408979, 28302382, 18624775, 27154817
- MYOCD (myocardin): ExTRI2, NTNU Curated (7 up, 0 down); PMID 21402709, 14645532, 27571517, 24133205
- NFATC1 (nuclear factor of activated T cells 1): ExTRI2; PMID 15850572
- NFATC4 (nuclear factor of activated T cells 4): ExTRI2; PMID 29180489
- NOS3 (nitric oxide synthase 3): GOA; PMID 29325903
- NPPA (natriuretic peptide A): ExTRI2, NTNU Curated (34 up, 4 down); PMID 10075728, 15158141, 15542826, 12692125, 9584153, 12392994, 11042197, 21930795 and 20 more
- NPPB (natriuretic peptide B): ExTRI2, TRRUST, SIGNOR; PMID 15837525, 27154817, 15972800, 26704971
- NSRP1 (nuclear speckle splicing regulatory protein 1): ExTRI2; PMID 28821541
- PITX2 (paired like homeodomain 2): ExTRI2, GEREDB; PMID 16556915
- PLAGL1 (PLAG1 like zinc finger 1): ExTRI2; PMID 36751888
- REN (renin): ExTRI2; PMID 32843085
- RSPO3 (R-spondin 3): NTNU Curated; PMID 25053429
- RYR2 (ryanodine receptor 2): ExTRI2, GOA (2 up, 0 down); PMID 18689573
- S1PR1 (sphingosine-1-phosphate receptor 1): ExTRI2; PMID 27333774
- SGCA (sarcoglycan alpha): Pavlidis2021; PMID 25091331
- SLC47A1 (solute carrier family 47 member 1): ExTRI2; PMID 23558289
- SLC5A5 (solute carrier family 5 member 5): ExTRI2 (4 up, 0 down); PMID 15340050
- SOX9 (SRY-box transcription factor 9): ExTRI2 (2 up, 0 down); PMID 24120474, 24970776
- TBX5 (T-box transcription factor 5): ExTRI2, TRRUST, SIGNOR, GEREDB (8 up, 1 down); PMID 15095414, 19586889, 15653675, 25145359, 26469858
- TG (thyroglobulin): ExTRI2; PMID 21450989
- TGFBR1 (transforming growth factor beta receptor 1): ExTRI2; PMID 18718461
- TLL1 (tolloid like 1): ExTRI2 (4 up, 0 down); PMID 19366374
- TNC (tenascin C): ExTRI2; PMID 33763067
- TNNI3 (troponin I3, cardiac type): ExTRI2 (2 up, 0 down); PMID 28624390, 26898431
- TNNT2 (troponin T2, cardiac type): ExTRI2 (2 up, 0 down); PMID 27154817, 23144723
- TP53 (tumor protein p53): ExTRI2; PMID 25677450
- TPO (thyroid peroxidase): ExTRI2, NTNU Curated (2 up, 0 down); PMID 21450989
- VANGL1 (VANGL planar cell polarity protein 1): ExTRI2; PMID 27612405
- VANGL2 (VANGL planar cell polarity protein 2): ExTRI2; PMID 27612405
- WNT11 (Wnt family member 11): ExTRI2; PMID 31798700
- WT1 (WT1 transcription factor): ExTRI2, GEREDB; PMID 18722343, 32780729
- XIRP1 (xin actin binding repeat containing 1): ExTRI2; PMID 16708114

Repressed targets (35):
- ACTA1 (actin alpha 1, skeletal muscle): ExTRI2 (0 up, 2 down); PMID 19395679
- PLOD1 (procollagen-lysine,2-oxoglutarate 5-dioxygenase 1): ExTRI2, GEREDB (1 up, 1 down); PMID 12692125, 19681163
- ACTA2 (actin alpha 2, smooth muscle): NTNU Curated; PMID 19395679
- HAND1 (heart and neural crest derivatives expressed 1): ExTRI2 (1 up, 1 down); PMID 9192865, 31286141
- MAPK14 (mitogen-activated protein kinase 14): ExTRI2; PMID 26418945
- MEF2A (myocyte enhancer factor 2A): ExTRI2; PMID 26476318
- IFT81 (intraflagellar transport 81): ExTRI2; PMID 11130971
- FGF10 (fibroblast growth factor 10): NTNU Curated; PMID 23093675
- E2F1 (E2F transcription factor 1): GEREDB; PMID 19148830
- ETV2 (ETS variant transcription factor 2): ExTRI2, NTNU Curated (3 up, 1 down); PMID 19129488, 24984259, 33359164
- GJC1 (gap junction protein gamma 1): ExTRI2 (1 up, 1 down); PMID 15850572, 35483221
- TBX3 (T-box transcription factor 3): ExTRI2; PMID 35483221
- HESX1 (HESX homeobox 1): ExTRI2; PMID 30659708
- SHOX2 (SHOX homeobox 2): ExTRI2 (1 up, 1 down); PMID 20858598, 35483221, 37950730
- ITGB1 (integrin subunit beta 1): ExTRI2 (1 up, 1 down); PMID 32548129, 37693495
- ISL1 (ISL LIM homeobox 1): ExTRI2 (1 up, 5 down); PMID 25524439, 37762684
- DACT2 (dishevelled binding antagonist of beta catenin 2): TRRUST; PMID 19479054
- BAX (BCL2 associated X, apoptosis regulator): ExTRI2 (1 up, 1 down); PMID 23311140, 25677450
- FURIN (furin, paired basic amino acid cleaving enzyme): ExTRI2; PMID 30840660
- SLIT3 (slit guidance ligand 3): ExTRI2; PMID 20941780
- NSD1 (nuclear receptor binding SET domain protein 1): ExTRI2 (3 up, 2 down); PMID 31104268
- HCN4 (hyperpolarization activated cyclic nucleotide gated potassium channel 4): ExTRI2 (0 up, 2 down); PMID 31798700, 35483221
- TSHR (thyroid stimulating hormone receptor): ExTRI2; PMID 29716526
- MSX2 (msh homeobox 2): ExTRI2; PMID 15673394
- TBX18 (T-box transcription factor 18): ExTRI2; PMID 35483221
- DACT1 (dishevelled binding antagonist of beta catenin 1): TRRUST; PMID 19479054
- DACT3 (dishevelled binding antagonist of beta catenin 3): TRRUST; PMID 19479054
- SLC8A1 (solute carrier family 8 member A1): ExTRI2, NTNU Curated; PMID 19638401, 26704971
- CTNNB1 (catenin beta 1): TRRUST, SIGNOR (0 up, 3 down); PMID 19479054
- IRX5 (iroquois homeobox 5): ExTRI2; PMID 26476318
- POU5F1 (POU class 5 homeobox 1): ExTRI2; PMID 35891703
- BMP2 (bone morphogenetic protein 2): ExTRI2; PMID 17350578
- CDC42 (cell division cycle 42): ExTRI2; PMID 21690310
- JARID2 (jumonji and AT-rich interaction domain containing 2): ExTRI2, NTNU Curated (0 up, 3 down); PMID 20549724
- FN1 (fibronectin 1): ExTRI2; PMID 32548129

Targets with no sign in the literature, given a positive sign by the database's default rules (46):
- ANK2 (ankyrin 2): GEREDB; PMID 10477291
- BMP10 (bone morphogenetic protein 10): ExTRI2; PMID 32780729
- BMP4 (bone morphogenetic protein 4): ExTRI2; PMID 20858598
- CACNA1G (calcium voltage-gated channel subunit alpha1 G): ExTRI2; PMID 32780729
- CALCA (calcitonin related polypeptide alpha): ExTRI2, NTNU Curated; PMID 11983708, 19461046
- CALR (calreticulin): ExTRI2; PMID 16546685
- CCNB1 (cyclin B1): ExTRI2; PMID 21779394
- CDC25B (cell division cycle 25B): ExTRI2; PMID 21779394
- CLP1 (cleavage factor polyribonucleotide kinase subunit 1): ExTRI2; PMID 12119119
- CORIN (corin, serine peptidase): ExTRI2; PMID 12154094
- CRIPTO3 (cripto, EGF-CFC family member 3): ExTRI2; PMID 24069547, 15806425
- CTF1 (cardiotrophin 1): ExTRI2; PMID 10860769
- EDNRB (endothelin receptor type B): ExTRI2; PMID 31313802
- EFNB2 (ephrin B2): ExTRI2; PMID 25359705
- ELOVL2 (ELOVL fatty acid elongase 2): ExTRI2; PMID 20549724
- ENPP3 (ectonucleotide pyrophosphatase/phosphodiesterase 3): ExTRI2; PMID 20549724
- EPHB4 (EPH receptor B4): ExTRI2; PMID 25359705
- FEZ1 (fasciculation and elongation protein zeta 1): ExTRI2; PMID 20549724
- HEY1 (hes related family bHLH transcription factor with YRPW motif 1): ExTRI2; PMID 32780729
- HOXB4 (homeobox B4): ExTRI2; PMID 20549724
- ITGA9 (integrin subunit alpha 9): ExTRI2; PMID 34273410
- ITPR3 (inositol 1,4,5-trisphosphate receptor type 3): ExTRI2; PMID 18219441
- KCNH2 (potassium voltage-gated channel subfamily H member 2): ExTRI2; PMID 26897459
- KHDRBS1 (KH RNA binding domain containing, signal transduction associated 1): ExTRI2; PMID 20549724
- KNG1 (kininogen 1): ExTRI2; PMID 20025925
- KRT19 (keratin 19): ExTRI2; PMID 24513317
- KRT34 (keratin 34): ExTRI2; PMID 24513317
- KRTAP1-5 (keratin associated protein 1-5): ExTRI2; PMID 24513317
- KRTAP2-3 (keratin associated protein 2-3): ExTRI2; PMID 24513317
- LRRN1 (leucine rich repeat neuronal 1): ExTRI2; PMID 20549724
- MIR145 (microRNA 145): ExTRI2; PMID 19578358
- MYCN (MYCN proto-oncogene, bHLH transcription factor): ExTRI2; PMID 21779394
- MYLK3 (myosin light chain kinase 3): GEREDB; PMID 18202317
- NPR1 (natriuretic peptide receptor 1): ExTRI2; PMID 12095686
- NRCAM (neuronal cell adhesion molecule): ExTRI2; PMID 20549724
- OXTR (oxytocin receptor): ExTRI2; PMID 16960874
- PFKP (phosphofructokinase, platelet): ExTRI2; PMID 11137296
- PLK1 (polo like kinase 1): ExTRI2; PMID 21779394
- SAFB (scaffold attachment factor B): ExTRI2; PMID 20549724
- SCGB1A1 (secretoglobin family 1A member 1): ExTRI2; PMID 8628271
- SIRT1 (sirtuin 1): ExTRI2, NTNU Curated; PMID 23744058
- SLC39A6 (solute carrier family 39 member 6): ExTRI2; PMID 20549724
- TGFB2 (transforming growth factor beta 2): ExTRI2; PMID 32780729
- TNNI2 (troponin I2, fast skeletal type): ExTRI2; PMID 27518902
- TNNT3 (troponin T3, fast skeletal type): ExTRI2; PMID 27518902
- TTN (titin): ExTRI2; PMID 31688894
